Organism: Dehalococcoides mccartyi (strain ATCC BAA-2100 / JCM 16839 / KCTC 5957 / BAV1)

Member: Triosephosphate isomerase, gene tpiA (DehaBAV1_0672), UniProt A5FRB6, EC 5.3.1.1
  D-glyceraldehyde 3-phosphate = dihydroxyacetone phosphate [RHEA:18585]
  Location: Cytoplasm
  Evidence for the pathway: by sequence model

Pathway: gluconeogenesis (carbohydrate biosynthesis) in Dehalococcoides mccartyi (strain ATCC BAA-2100 / JCM 16839 / KCTC 5957 / BAV1).
